Reaction: NAD+ + 3alpha,7alpha,12alpha-Trihydroxy-5beta-cholestane <-> NADH + H+ + 7alpha,12alpha-Dihydroxy-5beta-cholestan-3-one (SABIO-RK)